A compound

Properties:
  Formula: C2H2O2XR

Reactions:
  this compound + H2O <=> (S)-2-Hydroxyacid + Halide (R07308, EC 3.8.1.10, 3.8.1.9)
  this compound + H2O <=> (R)-2-Hydroxyacid + Halide (R07310, EC 3.8.1.11)

This compound is (R)-2-Haloacid.
KEGG compound C15564

Comment:
  Generic compound in reaction hierarchy

Cross-references:
  PubChem: 17396556
